4-(benzylamino)-2-((2-(3-chloro-4-hydroxyphenyl)ethyl)amino)pyrimidine-5-carboxamide
Mus musculus, Comparative Toxicogenomics Database, MeSH C544923

Interactions in context:
- 4-(benzylamino)-2-((2-(3-chloro-4-hydroxyphenyl)ethyl)amino)pyrimidine-5-carboxamide inhibits the reaction [IL4 protein results in increased expression of ARG1 protein] (PMID 36797997)
- 4-(benzylamino)-2-((2-(3-chloro-4-hydroxyphenyl)ethyl)amino)pyrimidine-5-carboxamide inhibits the reaction [IL4 protein results in increased expression of and results in increased secretion of CCL11 protein] (PMID 25111027)
- 4-(benzylamino)-2-((2-(3-chloro-4-hydroxyphenyl)ethyl)amino)pyrimidine-5-carboxamide inhibits the reaction [IL4 protein results in increased expression of IL10 protein] (PMID 36797997)
- 4-(benzylamino)-2-((2-(3-chloro-4-hydroxyphenyl)ethyl)amino)pyrimidine-5-carboxamide inhibits the reaction [IL4 protein results in increased expression of MPZ protein] (PMID 36797997)
- 4-(benzylamino)-2-((2-(3-chloro-4-hydroxyphenyl)ethyl)amino)pyrimidine-5-carboxamide inhibits the reaction [IL4 protein results in increased expression of MRC1 protein] (PMID 36797997)
- 4-(benzylamino)-2-((2-(3-chloro-4-hydroxyphenyl)ethyl)amino)pyrimidine-5-carboxamide inhibits the reaction [IL4 protein results in increased expression of VEGFA protein] (PMID 36797997)
- 4-(benzylamino)-2-((2-(3-chloro-4-hydroxyphenyl)ethyl)amino)pyrimidine-5-carboxamide inhibits the reaction [IL4 protein results in increased phosphorylation of JAK1 protein] (PMID 36797997)
- 4-(benzylamino)-2-((2-(3-chloro-4-hydroxyphenyl)ethyl)amino)pyrimidine-5-carboxamide inhibits the reaction [IL4 protein results in increased phosphorylation of STAT6 protein] (PMID 36797997)

Effects on cell and tissue processes:
- 4-(benzylamino)-2-((2-(3-chloro-4-hydroxyphenyl)ethyl)amino)pyrimidine-5-carboxamide inhibits the reaction [IL4 protein results in increased macrophage activation], in RAW 264.7 Cells, Macrophages (PMID 36797997)
